Phospholipid metabolism in Sinorhizobium medicae (strain WSM419) (Ensifer medicae)

Class: Lipid metabolism

Member: Phosphate acyltransferase, gene plsX (Smed_0828), UniProt A6U7Q4, EC 2.3.1.274
  a fatty acyl-[ACP] + phosphate = an acyl phosphate + holo-[ACP] [RHEA:42292]
  Location: Cytoplasm
  Function: Catalyzes the reversible formation of acyl-phosphate (acyl-PO(4)) from acyl-[acyl-carrier-protein] (acyl-ACP). This enzyme utilizes acyl-ACP as fatty acyl donor, but not acyl-CoA.
  Evidence for the pathway: by sequence model
Member: Glycerol-3-phosphate acyltransferase, gene plsY (Smed_0934), UniProt A6U809, EC 2.3.1.275
  an acyl phosphate + sn-glycerol 3-phosphate = a 1-acyl-sn-glycero-3-phosphate + phosphate [RHEA:34075]
  Location: Cell inner membrane; Multi-pass membrane protein
  Function: Catalyzes the transfer of an acyl group from acyl-phosphate (acyl-PO(4)) to glycerol-3-phosphate (G3P) to form lysophosphatidic acid (LPA). This enzyme utilizes acyl-phosphate as fatty acyl donor, but not acyl-CoA or acyl-ACP.
  Evidence for the pathway: by sequence model
